Regulator: 5-amino-1-(5-phosphonato-D-ribosyl)imidazolium-4-carboxylate(2-)
Type: small molecule
Organism: Homo sapiens
Identifier: CHEBI:77657

Targets:
- 5-amino-1-(5-phosphonato-D-ribosyl)imidazolium-4-carboxylate(2-) (small molecule) up-regulates the quantity of SAICAR(4-) (small molecule) as its precursor. PMID 33179964